L-lysine biosynthesis I in an organism that the file does not name
Subsystem of OptFlux repository model iCyj826, a genome-scale metabolic model of an organism that the file does not name. It holds 1 reaction and 1 gene.
The model file names no subsystems; reactions are grouped by the subsystem or pathway that their identifiers have in BiGG, VMH, KEGG or MetaCyc, so a group may be only a fragment of its pathway.

- Pyruvate + L-Aspartate4-semialdehyde => 2 H2O + H+ + Dihydrodipicolinate in the cytosol. L-Aspartate-4-semialdehyde hydro-lyase (adding pyruvate and (EC 4.2.1.52), encoded by Cyan7822_1775.